Humphrey (CellML model, repository hashem65/DeformationGradientField)

Publication: PMID pubmed_id

This is a CellML version of the Mooney-Rivlin constitutive material law, defining the relation between the eight independent strain components and the stress components. It is assumed that the strain components will be controlled externally by the application using this CellML model.
We'll use this component as the "interface" to the model, all other components are hidden via encapsulation in this component.
In this simple model we only have one component, which holds the six equations.

Component interface
  values: C11 = 1.3 strain, C22 = 0.8 strain, C33 = 1.1 strain, C12 = 0.2 strain, C13 = 0.1 strain, C23 = -0.1 strain, c1 = 11 scale, c2 = 0.49 scale, c3 = 0.01 scale, Tdev11 = 0 stress, Tdev22 = 0 stress, Tdev33 = 0 stress, Tdev12 = 0 stress, Tdev13 = 0 stress, Tdev23 = 0 stress
Component equations
  trC = C11 + C22 + C33
  J = sqrt(C11 * C22 * C33 + C12 * C23 * C13 + C13 * C12 * C23 - C13 * C22 * C13 - C11 * C23 * C23 - C12 * C12 * C33)
  Ibar = trC * J^((-2) / 3)
  K11 = C22 * C33 - C23 * C23
  K12 = C23 * C13 - C12 * C33
  K13 = C12 * C23 - C22 * C13
  K22 = C11 * C33 - C13 * C13
  K23 = C12 * C13 - C11 * C23
  K33 = C11 * C22 - C12 * C12
  Tdev11 = 2 * c1 * J^((-2) / 3) * (1 - trC * K11 / (3 * J * J)) * exp(c2 * (Ibar - 3))
  Tdev22 = 2 * c1 * J^((-2) / 3) * (1 - trC * K22 / (3 * J * J)) * exp(c2 * (Ibar - 3))
  Tdev33 = 2 * c1 * J^((-2) / 3) * (1 - trC * K33 / (3 * J * J)) * exp(c2 * (Ibar - 3))
  Tdev12 = 2 * c1 * J^((-2) / 3) * (0 - trC * K12 / (3 * J * J)) * exp(c2 * (Ibar - 3))
  Tdev13 = 2 * c1 * J^((-2) / 3) * (0 - trC * K13 / (3 * J * J)) * exp(c2 * (Ibar - 3))
  Tdev23 = 2 * c1 * J^((-2) / 3) * (0 - trC * K23 / (3 * J * J)) * exp(c2 * (Ibar - 3))